catechol degradation to 2-hydroxypentadienoate I

Organisms with evidence: Pseudomonas putida
Source: MetaCyc

Steps:
1. catechol + oxygen => (2Z,4E)-2-hydroxy-6-oxohexa-2,4-dienoate + H+ (EC 1.13.11.2; CATECHOL-23-DIOXYGENASE-RXN)
   enzyme: catechol dioxygenase, gene not recorded
   enzyme: catechol 2,3-dioxygenase, gene not recorded
   enzyme: catechol 2,3-dioxygenase [Pseudomonas putida], encoded by xylE (P06622); cofactors: Fe2+
2. (2Z,4E)-2-hydroxy-6-oxohexa-2,4-dienoate + H2O => (2Z)-2-hydroxypenta-2,4-dienoate + formate + H+ (EC 3.7.1.9; 3.7.1.9-RXN)
   enzyme: 2-hydroxymuconic semialdehyde hydrolase [Pseudomonas putida], encoded by xylF (P23106)

Genes (2): xylE, xylF

Identifier: P183-PWY
Synonyms: catechol meta-cleavage pathway
Pathway class: Catechol Degradation
Part of: superpathway of aromatic compound degradation via 3-oxoadipate; toluene degradation IV (aerobic) (via catechol); superpathway of aerobic toluene degradation; catechol degradation I (meta-cleavage pathway); meta cleavage pathway of aromatic compounds; superpathway of aromatic compound degradation via 2-hydroxypentadienoate; naphthalene degradation to acetyl-CoA; mandelate degradation to acetyl-CoA
Linked pathways: (2Z)-2-hydroxypenta-2,4-dienoate -> 2-hydroxypenta-2,4-dienoate degradation
Expected taxonomic range: Actinobacteria; Pseudomonadota
